Relations of Homo sapiens 25-Hydroxyvitamin D3-26,23-lactol in Recon X, through Pathway Commons
These relations were computed from reaction records, so a cited paper may support only one of the underlying steps.

25-Hydroxyvitamin D3-26,23-lactol is produced from (23S)-23,25,26-trihydroxycalciol [PMID 11012668].
25-Hydroxyvitamin D3-26,23-lactol is used to produce 25-Hydroxyvitamin D3-26,23-lactone [PMID 11012668]; hydrogen peroxide [PMID 11012668].